# Reduced Vitamin K
Type: small molecule
Organism: Homo sapiens
Identifier: CHEBI:8784

Curated causal relations that act on it:
- VKORC1 (Vitamin K epoxide reductase complex subunit 1) up-regulates the quantity of Reduced Vitamin K (small molecule) by chemical modification.
  Evidence (PMID 31226734; Homo sapiens): The epoxide form of vitamin K is reduced by epoxide reductase (vitamin K epoxide reductase complex 1; VKORC1 or vitamin K epoxide reductase complex 1-like 1; VKORC1L1) to a reduced form and then to the reduced hydroquinone form
  Evidence (PMID 31226734; Homo sapiens): This series of oxidation-reduction reactions begins with conversion of vitamin K from a stable oxidized form (quinone form) to a hydroquinone form by vitamin K epoxide reductase (VKOR)
- vitamin K (small molecule) up-regulates the quantity of Reduced Vitamin K (small molecule) as its precursor.
  Evidence (PMID 31226734; Homo sapiens): This series of oxidation-reduction reactions begins with conversion of vitamin K from a stable oxidized form (quinone form) to a hydroquinone form by vitamin K epoxide reductase (VKOR)
- vitamin K epoxide (small molecule) up-regulates the quantity of Reduced Vitamin K (small molecule) as its precursor.
  Evidence (PMID 31226734; Homo sapiens): The epoxide form of vitamin K is reduced by epoxide reductase (vitamin K epoxide reductase complex 1; VKORC1 or vitamin K epoxide reductase complex 1-like 1; VKORC1L1) to a reduced form and then to the reduced hydroquinone form
- GGCX (Vitamin K-dependent gamma-carboxylase) down-regulates the quantity of Reduced Vitamin K (small molecule) by chemical modification.
  Evidence (PMID 31226734; Homo sapiens): GGCX carboxylates the glutamic acid residues of vitamin K-dependent proteins (VKDP) to Gla using reduced vitamin K, while simultaneously oxidizing the reduced form of vitamin K to an epoxide form.